Caption: Overview of the p38 MAPK signal transduction pathway involved in cytokine production. Extracelluar stimuli activate receptor and receptor associated proteins, which then transduce the activating signal into cellular responses by a three step MAPK pathway (MAPKKK, MAPKK, MAPK) that leads to p38 activation. Activated p38 can directly activate transcription factors or can act indirectly via two downstream kinases MK2 and MSK1/2. The cellular response produced can have many paracrine functions but can also have autocrine functions leading to further activation or suppression of the p38 pathway.
Paper: The p38 MAP Kinase Family as Regulators of Proinflammatory Cytokine Production in Degenerative Diseases of the CNS. Adam D. Bachstetter, et al. Aging Dis. 2010 Dec;1(3):199-211. PMC3377763, Figure 1:
Pathway figure: P38 MAPK signal transduction pathway involved in cytokine production
